Pathway figure: Schematic illustration of the relationship between miR-96-3p and papillary thyroid cancer
Paper: MicroRNA-96-3p promotes metastasis of papillary thyroid cancer through targeting SDHB. Xupeng Zhao, et al. Cancer Cell Int. 2019;19:287. PMC6852711, F6

Caption: Schematic illustration of the relationship between miR-96-3p and papillary thyroid cancer. MiR-96-3p promotes the migration and invasion of papillary thyroid cancer through SDHB/AKT pathway
